# (R)-mandelonitrile lyase
KEGG ortholog K20802
Symbol: HNL
EC: 4.1.2.10

## Reactions catalysed
  Mandelonitrile <=> Hydrogen cyanide + Benzaldehyde (R01767)

## Pathways
  Cyanoamino acid metabolism (map00460)
  Metabolic pathways (map01100)
  Biosynthesis of secondary metabolites (map01110)

## Functional classification
  Enzymes > 4. Lyases > 4.1  Carbon-carbon lyases > 4.1.2  Aldehyde-lyases > 4.1.2.10  (R)-mandelonitrile lyase

## Genes in model organisms
  Arabidopsis thaliana (thale cress): MES5

## Cross-references
  GO: 0046593

## References
  Andexer J et al. An R-selective hydroxynitrile lyase from Arabidopsis thaliana with an alpha/beta-hydrolase fold. Angew Chem Int Ed Engl 46:8679-81 (2007) doi:10.1002/anie.200701455
